Organism: Homo sapiens
Source: UniProt tissue, tissue

Members (2):
1. HIPK1, TRPS1

Category: Androgen-independent prostate cancer cells